sulfate assimilation pathway

Organism: Saccharomyces cerevisiae S288C
Source: YeastPathways SGD 22.5

Identifier: PWY-781
Synonyms: sulfate assimilation
Pathway class: Sulfur Compounds Metabolism
Linked pathways: hydrogen sulfide -> L-homocysteine biosynthesis
References: PMID 9409150, 16102596, 22419079

Summary:
Sulfur is found in many important biological compounds, including the amino acids methionine and cysteine, the coenzymes biotin and coenzyme A, and other metabolites such as glutathione. Although most of these compounds contain reduced sulfur, in nature the major form of inorganic sulfur available to many microorganisms is sulfate. In order to use sulfate to synthesize organic sulfur compounds, particularly sulfur amino acids and their derivatives, plants and many microorganisms import and reduce sulfate via the sulfate assimilation pathway.

In S. cerevisiae, the sulfate assimilation pathway consists of sulfates uptake via Sul1p and Sul2p, activation to adenylate compounds, reduction to sulfide, and subsequent incorporation into carbon chains. The importance of activating sulfate to adenylyl sulfate (APS) and phosphoadenylyl sulfate (PAPS) stems from the fact that physiological reducing agents (e.g. NADPH, NADH) are not large enough in E0' to reduce sulfate directly. Adenylation lowers sulfate's electropotential, enabling cells to circumvent what would otherwise be an endergonic reaction. After its conversion to PAPS, sulfate is reduced to sulfite by PAPS reductase (Met16p) and again to sulfide by sulfite reductase (Met5p and Met10p). The subsequent incorporation of sulfide into a carbon chain varies by organism; in S. cerevisiae, sulfide can react with O-acetylhomoserine via Met17p to form homocysteine, the major intermediate in the biosynthesis and interconversion of methionine and cysteine. In plants and enteric bacteria, sulfide can react with O-acetylserine to form cysteine directly.

The induction of all genes involved in the S. cerevisiae sulfate assimilation pathway depends upon the leucine-zipper transcriptional activator Met4p. Met4p induces MET gene expression in cysteine-limiting conditions, while under cysteine-rich conditions Met4p transcriptional activity is negatively regulated by the ubiquitin ligase SCF(Met30). Furthermore, sulfur transport is inhibited in this organism by intracellular sulfate and sulfur metabolites such as APS and cysteine.

References: [PMID 9409150][PMID 16102596][PMID 22419079]

Reaction steps:
1. H+ + sulfate + ATP <=> adenosine 5'-phosphosulfate + diphosphate (EC 2.7.7.4; SULFATE-ADENYLYLTRANS-RXN)
   enzyme: sulfate adenylyltransferase, encoded by MET3 (YJR010W); cofactors: Mg2+; inhibited by adenosine 5'-phosphosulfate (allosteric), AMP (competitive), hydrogen sulfide; evidence: experimental. Note: Sulfate adenylyltransferase catalyzes the first reaction in the yeast sulfate assimilation pathway. This is the first of two sequential sulfate activation reactions. [PMID 9409150, 4582048]
2. adenosine 5'-phosphosulfate + ATP => H+ + 3'-phosphoadenylyl-sulfate + ADP (EC 2.7.1.25; ADENYLYLSULFKIN-RXN)
   enzyme: adenylylsulfate kinase, encoded by MET14 (YKL001C); evidence: experimental
3. 3'-phosphoadenylyl-sulfate + a reduced thioredoxin => adenosine 3',5'-bisphosphate + sulfite + an oxidized thioredoxin + 2 H+ (EC 1.8.4.8; 1.8.4.8-RXN)
   enzyme: phosphoadenosine phosphosulfate reductase, encoded by MET16 (YPR167C); evidence: experimental, PMID 3060034
4. 5 H+ + sulfite + 3 NADPH => 3 H2O + 3 NADP+ + hydrogen sulfide (EC 1.8.1.2; SULFITE-REDUCT-RXN)
   enzyme: sulfite reductase, encoded by MET10 (YFR030W) + MET5 (YJR137C); cofactors: FAD, FMN, siroheme, an iron-sulfur cluster; inhibited by hydrogen sulfide (noncompetitive), NADP+ (competitive); evidence: experimental

Genes (8): MET3, MET14, MET16, MET10, MET5, TRX1, TRX2, TRX3
